Organism: Francisella tularensis subsp. tularensis (strain WY96-3418)

Member: 3-demethoxyubiquinol 3-hydroxylase, gene coq7 (FTW_1005), UniProt A4IY33, EC 1.14.99.60
  a 5-methoxy-2-methyl-3-(all-trans-polyprenyl)benzene-1,4-diol + AH2 + O2 = a 3-demethylubiquinol + A + H2O [RHEA:50908]
  Cofactors: Fe cation
  Location: Cell membrane; Peripheral membrane protein
  Evidence for the pathway: by sequence model
Member: 4-hydroxybenzoate octaprenyltransferase, gene ubiA (FTW_1328), UniProt A4IYU3, EC 2.5.1.39
  all-trans-octaprenyl diphosphate + 4-hydroxybenzoate = 4-hydroxy-3-(all-trans-octaprenyl)benzoate + diphosphate [RHEA:27782]
  Cofactors: Mg(2+)
  Location: Cell inner membrane; Multi-pass membrane protein
  Evidence for the pathway: by sequence model
Member: Ubiquinone/menaquinone biosynthesis C-methyltransferase UbiE, gene ubiE (FTW_0751), UniProt A4IXH9, EC 2.1.1.163, 2.1.1.201
  a 2-demethylmenaquinol + S-adenosyl-L-methionine = a menaquinol + S-adenosyl-L-homocysteine + H(+) [RHEA:42640]
  a 2-methoxy-6-(all-trans-polyprenyl)benzene-1,4-diol + S-adenosyl-L-methionine = a 5-methoxy-2-methyl-3-(all-trans-polyprenyl)benzene-1,4-diol + S-adenosyl-L-homocysteine + H(+) [RHEA:28286]
  Function: Methyltransferase required for the conversion of demethylmenaquinol (DMKH2) to menaquinol (MKH2) and the conversion of 2-polyprenyl-6-methoxy-1,4-benzoquinol (DDMQH2) to 2-polyprenyl-3-methyl-6-methoxy-1,4-benzoquinol (DMQH2).
  Evidence for the pathway: by sequence model

Pathway: ubiquinone biosynthesis (cofactor biosynthesis) in Francisella tularensis subsp. tularensis (strain WY96-3418).
